MNXR205633: reaction in the MetaNetX namespace

Reaction: 4-(Nitrosoamino)-1-(3-pyridinyl)-1-butanone = 4-Hydroxy-1-(3-pyridinyl)-1-butanone + No description
Not balanced or not checked.

The same reaction in each source database:
- VMH HMR_7069: 4-(Nitrosoamino)-1-(3-Pyridinyl)-1-Butanone => 4-Hydroxy-1-(3-Pyridinyl)-1-Butanone + M02589
